FBP26 (SGD:S000003691)
Organism: Saccharomyces cerevisiae S288C
Type: Gene Ontology causal activity model

Annotated activities:
- FBP26 has fructose-2,6-bisphosphate 2-phosphatase activity [mutant phenotype: PMID 1322693]
- FBP26 acts in glucose metabolic process [mutant phenotype: PMID 1322693]
Other statements:
- FBP26 (located in cytoplasm) [high throughput direct assay: PMID 14562095]